# IL4
Organism: Homo sapiens
Source: CellChatDB, pathway

Members (8):
CSF2, IL13, IL13RA1, IL13RA2, IL3, IL4, IL4R, IL5